Regulated entity: leukotriene A4(1-)
Type: small molecule
Organism: Homo sapiens
Identifier: CHEBI:57463

Curated causal relations that act on it:
1. LTC4S (Leukotriene C4 synthase) down-regulates the quantity of leukotriene A4(1-) (small molecule) by chemical modification.
  Evidence (PMID 27365393; Homo sapiens): Leukotriene C4 synthase (LTC4S) catalyzes the formation of the proinflammatory lipid mediator leukotriene C4 (LTC4).